An enzyme

Reaction:
acetone + hydrogen carbonate + 2 ATP + 3 H2O = acetoacetate + 2 AMP + 4 phosphate

Reactions in KEGG:
Acetone + HCO3- + 2 ATP + 3 H2O <=> Acetoacetate + 2 AMP + 4 Orthophosphate (R05735)

Substrates:
acetone; hydrogen carbonate; ATP; H2O

Products:
acetoacetate; AMP; phosphate

The enzyme described above: acetone carboxylase
EC 6.4.1.6
Class: Ligases > Forming carbon-carbon bonds > Ligases that form carbon-carbon bonds (only sub-subclass identified to date)
Systematic name: acetone:carbon-dioxide ligase (AMP-forming)

Comment:
Requires Mg2+ and ATP. The reaction involves separate phosphorylation of hydrogencarbonate and acetone, forming carboxyphosphate and phosphoenolacetone, respectively, which are combined to form the final product. The enzyme from Xanthobacter sp. strain Py2 also carboxylates butan-2-one to 3-oxopentanoate.

Orthologs:
acetone carboxylase, gamma subunit (acxC, K10856)
acetone carboxylase, beta subunit (acxA, K10855)
acetone carboxylase, alpha subunit (acxB, K10854)

History:
EC 6.4.1.6 created 2001

References:
Sluis MK and Ensign SA. Purification and characterization of acetone carboxylase from Xanthobacter strain Py2. Proc Natl Acad Sci U S A 94:8456-61 (1997) PMID:9237998
Schuhle K and Heider J. Acetone and butanone metabolism of the denitrifying bacterium "Aromatoleum aromaticum" demonstrates novel biochemical properties of an ATP-dependent aliphatic ketone carboxylase. J Bacteriol 194:131-41 (2012) PMID:22020645
